Ryokankyomishingeninto
KEGG drug D07054

## Properties
* Component: Poria sclerotium, Apricot kernel, Pinellia tuber, Asiasarum root, (Processed ginger | Ginger), Glycyrrhiza, Schisandra fruit

## Efficacy
* Antiasthmatic, Antitussive, Expectorant

## Classification
* Therapeutic category of drugs in Japan > 5  Crude drugs and Chinese medicine formulations > 52  Traditional Chinese medicines > 520  Traditional Chinese medicines > 5200  Traditional Chinese medicines
* Risk category of Japanese OTC drugs > Second-class OTC drugs > TCM formulas > Ryokankyomishingeninto
* Traditional Chinese Medicine in Japan > Formulas > Formulas for warming the interior > Formulas for warming the interior
* Traditional Chinese Medicine in Japan > Formulas > Formulas for dampness > Cough suppressant and expectorant formulas

## Comment
* Therapeutic category: 5200
* Product: D07054<JP>

## Cross-references
* PubChem: 51091396
